(6R)-5,10-methylene-5,6,7,8-tetrahydrofolate + H2O = (6S)-5,6,7,8-tetrahydrofolate + formaldehyde
Rhea reaction RHEA:68264

Left side:
- (6R)-5,10-methylene-5,6,7,8-tetrahydrofolate [(6R)-5,10-methylenetetrahydrofolate(2−)]: CHEBI:15636; formula C20H21N7O6, charge -2; SMILES Nc1nc2c(c(=O)[nH]1)N1CN(c3ccc(C(=O)N[C@@H](CCC(=O)[O-])C(=O)[O-])cc3)C[C@H]1CN2
- H2O [water]: CHEBI:15377; formula H2O, charge 0; SMILES O
Right side:
- (6S)-5,6,7,8-tetrahydrofolate [(6S)-5,6,7,8-tetrahydrofolate(2−)]: CHEBI:57453; formula C19H21N7O6, charge -2; SMILES Nc1nc2c(c(=O)[nH]1)N[C@@H](CNc1ccc(C(=O)N[C@@H](CCC(=O)[O-])C(=O)[O-])cc1)CN2
- formaldehyde: CHEBI:16842; formula CH2O, charge 0; SMILES C=O
Reaction SMILES (left to right): [H][C@]12CNC3=C(C(=O)NC(N)=N3)N1CN(C1=CC=C(C(=O)N[C@@H](CCC(=O)[O-])C(=O)[O-])C=C1)C2.[H]O[H]>>NC1=NC2=C(N[C@@H](CNC3=CC=C(C(=O)N[C@@H](CCC(=O)[O-])C(=O)[O-])C=C3)CN2)C(=O)N1.[H]C([H])=O
Status: approved, chemically balanced.
Cross-references: EcoCyc RXN-2881; MetaCyc RXN-2881; KEGG R09093

Literature: PMID:5954363, PMID:34315871
